Curated chemical-gene interactions, Comparative Toxicogenomics Database
Organism: Mus musculus

Effects on cell and tissue processes:
- [Benzene affects carnitine metabolic process] which results in decreased abundance of the compound, in Serum (PMID 38866309)
- IGF2BP1 protein inhibits the reaction [[Benzene affects carnitine metabolic process] which results in decreased abundance of the compound], in Serum (PMID 38866309)

Compound: linoleoylcarnitine (MeSH C037735)
